TIMMDC1: pathway-derived functional interactions
Reactome functional interaction network. Organism: Homo sapiens.

TIMMDC1 is acted on by [activation] DMAC1, DMAC2, LYRM2, NDUFAF8, PYURF.
TIMMDC1 is functionally linked, without direction, to [same complex, shared input] ACAD9, COA1, ECSIT, MT-ND1, MT-ND2, MT-ND3, MT-ND4, MT-ND5, MT-ND6, NDUFA1, NDUFA10, NDUFA11, NDUFA12, NDUFA13, NDUFA2, NDUFA3, NDUFA5, NDUFA6, NDUFA7, NDUFA8, NDUFA9, NDUFAB1, NDUFAF1, NDUFAF2, NDUFAF3, NDUFAF4, NDUFAF5, NDUFAF6, NDUFAF7, NDUFB1, NDUFB10, NDUFB11, NDUFB2, NDUFB3, NDUFB4, NDUFB5, NDUFB6, NDUFB7, NDUFB8, NDUFB9, NDUFC1, NDUFC2, NDUFS1, NDUFS2, NDUFS3, NDUFS4, NDUFS5, NDUFS6, NDUFS7, NDUFS8, NDUFV1, NDUFV2, NDUFV3, TMEM126B, TMEM186.